Ortholog: interleukin 16
KEGG ortholog K22628
Symbol: IL16

## Pathways
  Cytokine-cytokine receptor interaction (map04060)

## Functional classification
  KEGG Orthology (KO) > Brite Hierarchies > Protein families: signaling and cellular processes > Cytokines and neuropeptides
  Cytokines and neuropeptides > Cytokines > Interleukins

## Genes in model organisms
  Homo sapiens (human): IL16
  Mus musculus (house mouse): Il16
  Rattus norvegicus (rat): Il16
  Danio rerio (zebrafish): il16

## References
  Bannert N et al. PDZ Domain-mediated interaction of interleukin-16 precursor proteins with myosin phosphatase targeting subunits. J Biol Chem 278:42190-9 (2003) doi:10.1074/jbc.M306669200
